Increase, slincR expression leads to Altered, Cardiovascular development/function
Key event relationship 2727, AOP-Wiki
Upstream event: Increase, slincR expression
Downstream event: Altered, Cardiovascular development/function

Taxa (evidence): zebrafish (moderate)
Life stages: Development (high), Embryo (high)
Sex: Unspecific (high)

Part of:
- Aryl hydrocarbon receptor activation leading to early life stage mortality via sox9 repression induced cardiovascular toxicity (AOP 456)

Description:
- Cardiovascular toxicity is a common phenotypic endpoint detected in a variety of animals including fishes and birds upon exposure to Ahr activating environmental chemicals such as PAHs and dioxin (Incardona et al., 2009; Kopf and Walker 2009; Marris et al., 2020).
- This KER describes one molecular player (slincR) that seems to be involved in some aspect of Ahr activation-induced cardiovascular toxicity.

Biological plausibility:
- Individual exposures to the PAHs, retene, dibenzo[a,h]pyrene, and dibenzo[a,i]pyrene cause cyp1a vascular expression as well as a significant induction of slincR at 48 hours post fertilization (hpf) (Garcia et al., 2018; Geier et al., 2018), suggesting the possibility of slincR involved in some aspect of cardiovascular function.
- Knockdown of slincR expression in developing zebrafish, alters expression of sox9b (a critical transcription factor that has been shown to be involved in cardiovascular development (Akiyama et al., 2004; Gawdzik et al., 2018)), as well as certain downstream targets of sox9, such as notch3, adamts3, fabp2, sfrp2, and fgfr3 (Garcia et al., 2017).

Empirical evidence:
Empirical evidence and essentiality of KEup for KEdown to occur
- Knockdown of slincR in zebrafish using a morpholino technique was utilized in (Garcia et al., 2018) to study possible functions of slincR during development. The study found that several processes related to angiogenesis and vasculature development were highly enriched in the transcriptomics dataset comparing slincR morphants and control animals.
- SlincR morphants exposed to 1ng/mL TCDD had a reduced percentage of blood hemorrhaging compared to control zebrafish exposed to the same concentration of TCDD (Garcia et al., 2018).

Uncertainties and inconsistencies:
- Impact of absence of slincR has only been studied with morpholino knockdown experiments (Garcia et al., 2017; Garcia et al., 2018), which have two relevant drawbacks: 1. Inability to maintain slincR repression by 72 hpf since morpholinos are transient in nature, and 2. Incomplete functional knockout which prevents us from understanding the true impact of the absence of slincR. Future studies using CRISPR-Cas-generated knockout lines, for example, will help overcome both limitations.

Quantitative understanding:
- Morpholino knockdown of slincR reduced slincR expression by 98% in DMSO-treated zebrafish, and 81% in TCDD-treated zebrafish at 48 hpf (Garcia et al., 2017). The knockdown was sufficient to cause differences in the blood hemorrhaging phenotype by 72 hpf when the zebrafish were exposed to 1ng/mL TCDD.

Taxonomic applicability:
Evidence for this KER comes from zebrafish studies.

References:
Akiyama H, Chaboissier MC, Behringer RR, Rowitch DH, Schedl A, Epstein JA, de Crombrugghe B. 2004. Essential role of sox9 in the pathway that controls formation of cardiac valves and septa. Proc Natl Acad Sci U S A. 101(17):6502-6507.
Garcia GR, Goodale BC, Wiley MW, La Du JK, Hendrix DA, Tanguay RL. 2017. In vivo characterization of an ahr-dependent long noncoding rna required for proper sox9b expression. Mol Pharmacol. 91(6):609-619.
Garcia GR, Shankar P, Dunham CL, Garcia A, La Du JK, Truong L, Tilton SC, Tanguay RL. 2018. Signaling events downstream of ahr activation that contribute to toxic responses: The functional role of an ahr-dependent long noncoding rna (slincr) using the zebrafish model. Environ Health Perspect. 126(11):117002.
Gawdzik JC, Yue MS, Martin NR, Elemans LMH, Lanham KA, Heideman W, Rezendes R, Baker TR, Taylor MR, Plavicki JS. 2018. Sox9b is required in cardiomyocytes for cardiac morphogenesis and function. Sci Rep. 8(1):13906.
Geier MC, Chlebowski AC, Truong L, Massey Simonich SL, Anderson KA, Tanguay RL. 2018. Comparative developmental toxicity of a comprehensive suite of polycyclic aromatic hydrocarbons. Arch Toxicol. 92(2):571-586.
Incardona JP, Carls MG, Day HL, Sloan CA, Bolton JL, Collier TK, Scholz NL. 2009. Cardiac arrhythmia is the primary response of embryonic pacific herring (clupea pallasi) exposed to crude oil during weathering. Environ Sci Technol. 43(1):201-207.
Kopf PG, Walker MK. 2009. Overview of developmental heart defects by dioxins, pcbs, and pesticides. J Environ Sci Health C Environ Carcinog Ecotoxicol Rev. 27(4):276-285.
Marris CR, Kompella SN, Miller MR, Incardona JP, Brette F, Hancox JC, Sorhus E, Shiels HA. 2020. Polyaromatic hydrocarbons in pollution: A heart-breaking matter. J Physiol. 598(2):227-247.